NUDT21 (nudix (nucleoside diphosphate linked moiety X)-type motif 21)
Signalling relations curated in SPIKE. Organism: Homo sapiens.

Member of: CF I (complex)
Interacts with: ATXN1 (IP) [PMID 16713569]; DEGS1 (Y2H) [PMID 17145710, 17353931]; CPSF7 (Y2H) [PMID 17145710]; TRAF6 (Y2H) [PMID 17145710, 17353931]; NIF3L1 (Y2H) [PMID 17145710]; HLA-C (Y2H) [PMID 17145710]; SNRNP70 (IP) [PMID 16713569]; RNPS1 (Y2H) [PMID 17145710, 17353931]; VHL (Y2H) [PMID 17145710]; TEKT3 (IP) [PMID 16713569]; VCL (IP) [PMID 16713569]; ERH (IP) [PMID 16713569]; NUDT21 (Y2H) [PMID 16189514]; NUDT21 (Y2H) [PMID 16189514]; IKBKE (Y2H) [PMID 14743216, 17145710]; NAGA (IP) [PMID 16713569]; GORASP2 (IP) [PMID 16713569]; THUMPD1 (IP) [PMID 16713569]; MYL6 (Y2H) [PMID 16189514, 17145710]; CEP126 (Y2H) [PMID 16169070]; HLA-B (IP) [PMID 17353931]; CD2BP2 (Y2H) [PMID 17145710, 17353931]; NPHS1 (IP) [PMID 16713569]; MPG (Y2H) [PMID 17145710, 17353931]; RPLP1 (IP) [PMID 16169070, 16713569]
Interacts with: SAV1 (IP) [PMID 16713569]; RRP1 (Y2H) [PMID 16169070]; RELB (Y2H) [PMID 14743216, 17145710]; EEF1G (IP) [PMID 16713569]; EXOSC6 (IP) [PMID 16713569]; EIF1B (Y2H) [PMID 17145710]; PSMF1 (IP) [PMID 16189514, 16713569]; WWOX [PMID 16055720]; CHORDC1 (IP) [PMID 16713569]; MCC (Y2H) [PMID 17145710]; MAP3K7 (Y2H) [PMID 14743216, 17145710]; CPSF6 (IP) [PMID 16189514, 16713569]; KLHL8 (IP) [PMID 16713569]; TLX3 (IP) [PMID 16713569]; HSD17B14 (Y2H) [PMID 17145710]